Causal activity model. Organism: Mus musculus.

1. activity of Phyhipl [PMID 33712038]
   is causally upstream of or within cerebellar Purkinje cell layer morphogenesis [PMID 33712038]

2. activity of Phyhipl [PMID 33712038]
   is causally upstream of or within innervation [PMID 33712038]

3. activity of Phyhipl [PMID 33712038]
   is causally upstream of or within motor learning [PMID 33712038]

Gene products: Phyhipl

Model: Phyhipl mouse PMID:33712038